starch degradation locus of Caulobacter vibrioides (PUL0042)
============================================================

Experimentally studied polysaccharide utilization locus (dbCAN-PUL).
Substrate: starch
Direction: degradation
Organism: Caulobacter vibrioides
Genome: CP001340.1, 1311323-1319129
Loci: SucABCD
Evidence: RT-PCR
PMID: 30054816
CAZyme families: GH13_4
Paper: SucA-dependent uptake of sucrose across the outer membrane of Caulobacter crescentus. 30054816, J Microbiol. 2018 Sep;56(9):648-655. doi: 10.1007/s12275-018-8225-x. Epub 2018 Jul 27.

Caulobacter crescentus is an aquatic Gram-negative bacterium that lives in nutrient-poor environments. Like several other aquatic and phytopathogenic bacteria, Caulobacter cells have a relatively large number of genes predicted to encode TonB-dependent receptors (TBDRs). TBDRs transport nutrients across the outer membrane using energy from the proton motive force. We identified one TBDR gene, sucA, which is situated within a cluster of genes predicted to encode a lacI-family transcription factor (sucR), amylosucrase (sucB), fructokinase (sucC), and an inner membrane transporter (sucD). Given its genomic neighborhood, we proposed that sucA encodes a transporter for sucrose. Using RT-qPCR, we determined that expression of sucABCD is strongly induced by sucrose in the media and repressed by the transcription factor, SucR. Furthermore, cells with a deletion of sucA have a reduced uptake of sucrose. Although cells with a non-polar deletion of sucA can grow with sucrose as the sole carbon source, cells with a polar deletion that eliminates expression of sucABCD cannot grow with sucrose as the sole carbon source. These results show that the suc locus is essential for sucrose utilization while SucA functions as one method of sucrose uptake in Caulobacter crescentus. This work sheds light on a new carbohydrate utilization locus in Caulobacter crescentus.

Genes in order:

CCNA_01191, 1-4 (-): transporter, TC 2.A.1.7.6
CCNA_01192, 1-924 (-): fructokinase SucC
CCNA_01193, 906-2735 (-): CAZyme, GH13_4
CCNA_01194, 2946-5399 (-): TonB-dependent receptor SucA
CCNA_01195, 5550-6575 (-): transcription factor, LacI,DBD-SUPERFAMILY + 0036955